scpA to ypuI operon
Bacillus subtilis 168, SubtiWiki

Genes in order:
1. scpA (BSU_23220): DNA segregation and condensation protein
2. scpB (BSU_23210): DNA segregation and condensation protein
3. ypuI (BSU_23200): rRNA pseudouridine 2633 synthase

Negative regulation: stringent response
